CSK (c-src tyrosine kinase)
Signalling relations curated in SPIKE. Organism: Homo sapiens.

Interacts with: G3BP1 [PMID 15743820]; PARD3 (IP) [PMID 17053785]; FYN (IP) [PMID 16713569]; DAB2 (IP) [PMID 16713569]; DOK1 [PMID 9221755]; ERBB3 [PMID 16729043]; EGFR [PMID 16729043]; PXN (IP) [PMID 14665621]; HNRNPK (IP) [PMID 12052863, 16713569]